Text mining of the figure suggests these Homo sapiens genes: BDNF, GRB2, PI3

Caption: Intrinsic intracellular signaling cascades of BDNF-TrkB and TrkB-A2a receptors. BDNF-TrkB activation predominantly initiates MAPK, PI3K, and PLC γ signaling pathways. Activation of the TrkB receptor at its Tyr490 and Tyr515 residue recruits Shc adaptor protein leading to binding of growth factor receptor bound protein 2 (grb2) which binds with GTPase Ras to form a complex and initiate extracellular signal regulated kinase (ERK) activation which in turn activates the mitogen activated protein kinase MAPK/ERK pathway, which results in the activation of CREB transcription factor. Activation of Tyr515 residue also activates the PI3K signaling pathway, incorporating combined actions of Ras and activating the PI3/Akt and MEK/MAPK pathways. Both MAPK and PI3K signaling exert neurotrophic functions of survival, growth and differentiation, via activation transcription factors (CREB and C-myc). Phosphorylation of the TrkB receptor at its Tyr816 residue activates the phospholipase C γ (PLC γ) pathway, generating inositol-1, 4, 5-triphosphate (IP3) and diacylglycerol (DAG). The PLCγ/IP3 pathway results in calcium release from intracellular stores, in turn activating Ca2+/CaMKII. DAG activates PKC, leading to synaptic plasticity. pro-BDNF/p75 initiates JNK signaling (; ; ) triggering neuronal apoptosis (), and the NF-κB signaling cascade regulation of neuronal growth cone development and navigation, and neuronal survival. Like BDNF, neuronal activity promotes release of adenosine which binds to A2aRs to activate adenylyl cyclase leading to production of cAMP further activating PKA downstream which controls Ca2+ dependent BDNF release. Activation of A2aRs also transactivates TrkB, initiating the TrkB-Akt pathway promoting neuronal survival.
Paper: The Role of Altered BDNF/TrkB Signaling in Amyotrophic Lateral Sclerosis. Jonu Pradhan, et al. Front Cell Neurosci. 2019;13:368. PMC6700252, F3
Pathway figure: Intrinsic intracellular signaling cascades of BDNF-TrkB and TrkB-A2a receptors
